Synthetic Methods for the Preparation of Conformationally Restricted Analogues of Nicotine
Synthetic Methods for the Preparation of Conformationally Restricted Analogues of Nicotine. Biswajit Panda, et al. Molecules. 2021 Dec;26(24):7544. PMC8706964, S4

Synthesis of conformationally restricted nicotine analogue 6 developed in 2009 by Zhai et al. []. The catalytic species involved in the synthetic pathway are indicated in blue, and the stoichiometric metal species used as additives are depicted in red.

Automatic matches of the figure's words to Homo sapiens gene names (unchecked): RAB8A, MAP2K1, ME1, PCDHB16, CSH2, MYOZ1, CLSTN2
